MNXR196039: hydroxycinnamoyl-CoA:anthocyanidin 3,5-diglucoside 5-O-glucoside-6'''-O-hydroxycinnamoyltransferase

Reaction: (E)-4-coumaroyl-CoA + pelargonin = Pelargonidin 3-O-beta-D-glucoside 5-O-(6-coumaroyl-beta-D-glucoside) + CoA
Mass and charge balanced.
EC numbers: 2.3.1.153 (anthocyanin 5-(6'''-hydroxycinnamoyltransferase))

The same reaction in each source database:
- KEGG R07880 (hydroxycinnamoyl-CoA:anthocyanidin 3,5-diglucoside 5-O-glucoside-6'''-O-hydroxycinnamoyltransferase): Pelargonin + p-Coumaroyl-CoA <=> Pelargonidin 3-O-beta-D-glucoside 5-O-(6-coumaroyl-beta-D-glucoside) + CoA
- MetaCyc RXN-7843: pelargonidin-3,5-di-O-beta-D-glucoside + (E)-4-coumaroyl-CoA = pelargonidin-3,5-diglucoside-5-O-4-coumaroylglucoside + coenzyme A
